# Arginine glutamate (USAN)
KEGG drug D02397
Also called: Modumate (TN)

## Properties
Formula: C6H14N4O2. C5H9NO4
Exact mass: 321.1648
Mol weight: 321.33
Component: L-Arginine hydrochloride, L-Glutamic acid

## Efficacy
Antihyperammonemic

## Classification
Anatomical Therapeutic Chemical (ATC) classification > A ALIMENTARY TRACT AND METABOLISM > A05 BILE AND LIVER THERAPY > A05B LIVER THERAPY, LIPOTROPICS > A05BA Liver therapy > A05BA01 Arginine glutamate
Therapeutic category of drugs in Japan > 3  Agents affecting metabolism > 39  Other agents affecting metabolism > 399  Miscellaneous > 3999  Others

## Comment
Therapeutic category: 3999
ATC code: A05BA01
Product: D02397<JP>

## Cross-references
CAS: 4320-30-3
PubChem: 7849456
ChEBI: 31234
LigandBox: D02397
NIKKAJI: J220.240I
